Reaction: (R)-lactate:NAD+ oxidoreductase
KEGG reaction R00704

## Equation
(R)-Lactate + NAD+ <=> Pyruvate + NADH + H+

## Compounds
* NAD+ (C00003, C21H28N7O14P2)
* NADH (C00004, C21H29N7O14P2)
* Pyruvate (C00022, C3H4O3)
* H+ (C00080, H)
* (R)-Lactate (C00256, C3H6O3)

## Substrate-product pairs
* NAD+ / NADH (RC00001)
* Pyruvate / (R)-Lactate (RC00044)

## Pathways
* Pyruvate metabolism (map00620)
* Metabolic pathways (map01100)
* Microbial metabolism in diverse environments (map01120)

## Enzymes
* D-lactate dehydrogenase (EC 1.1.1.28)

## Orthologs
* D-lactate dehydrogenase (quinone) (dld, K03777): E. coli dld
* D-lactate dehydrogenase (ldhA, K03778): E. coli ldhA

## Cross-references
* RHEA: 16372
